Relations of Homo sapiens GLB1L3 in HumanCyc, through Pathway Commons
The pairs below are inferred automatically from reactions and complexes. Any citations are for those, not for the pair itself.

GLB1L3 catalyses a step that follows the step catalysed by B4GALT1 [PMID 11947697]; B4GALT2 [PMID 9405390]; LALBA [PMID 11947697].
GLB1L3 catalyses a step that precedes the step catalysed by ADPGK; B4GALT1 [PMID 11947697]; B4GALT2 [PMID 9405390]; GALM [PMID 12753898]; GCK [PMID 8325892]; H6PD [PMID 19804362]; HK1 [PMID 1637300]; HK2 [PMID 2177945, 21177945]; HK3 [PMID 21072205]; HKDC1; LALBA [PMID 11947697].
GLB1L3 controls consumption of beta-D-galactoside.
GLB1L3 controls production of D-galactopyranose.